AIFM1: pathway-derived functional interactions
Reactome functional interaction network. Organism: Homo sapiens.

AIFM1 is acted on by [activation] BAD, BAX, PARP1.
AIFM1 is acted on by [catalysis] BAK1.
AIFM1 is functionally linked, without direction, to [same reaction] BCL2L1.
AIFM1 is inhibited by (-) [inhibition] BCL2, HSPA5.